Relations of Homo sapiens CEP20 in Comparative Toxicogenomics Database, through Pathway Commons
This database curates links between chemicals and genes. Its gene-to-gene pairs are inferred by rule, often only because both genes are linked to the same chemical, so the cited papers may not show a direct effect.

CEP20 has its state changed by AQP7 [PMID 11972053, 32406909]; AQP9 [PMID 11972053, 19341753, 32406909]; AS3MT [PMID 28537708, 32406909]; CTSL [PMID 23968587, 32406909]; GSTO1 [PMID 16930657, 32406909]; PNP [PMID 12928150, 19248796, 32406909]; SLCO1B1 [PMID 16479312, 32406909].
CEP20 is affected by 2-palmitoylglycerol [PMID 37199045]; 4,4'-sulfonyldiphenol [PMID 31601247]; Lactic Acid [PMID 30851411]; N(alpha)-methyl-L-tryptophan [PMID 31054353]; Resveratrol [PMID 23557933]; Zinc deficiency [PMID 22171008]; all-trans-retinoic acid [PMID 33167477]; arsenite(3-) [PMID 32406909]; benzo[a]pyrene [PMID 27901495]; cannabidiol [PMID 27918106]; cyclosporin A [PMID 25562108]; dicrotophos [PMID 28302478]; doxorubicin [PMID 29803840]; fulvestrant [PMID 31601247]; ozone [PMID 35430440]; sulforaphane [PMID 31838189]; testosterone [PMID 33359661]; valproic acid [PMID 23179753, 25064622, 25979313, 29154799]; zoledronic acid [PMID 20977926].
CEP20 is in a complex with G3BP1.